Caption: Ornithine metabolic pathway in the neonate. OAT ornithine aminotransferase, ASA argininosuccinic acid
Paper: The Proline/Citrulline Ratio as a Biomarker for OAT Deficiency in Early Infancy. Monique G. M. de Sain-van der Velden, et al. JIMD Rep. 2012;6:95-99. PMC3565682, F2
Pathway figure: Ornithine metabolic pathway in the neonate
